Regulog: T-box(Thr) - Staphylococcaceae
Species: Staphylococcaceae
Database: RegPrecise 3
Biological process: Amino acid metabolism
Effector: Thr-tRNA
Regulator family: RF00230
Regulator type: RNA regulatory element
Genomes: Staphylococcus aureus subsp. aureus N315 (1 genes); Staphylococcus epidermidis ATCC 12228 (1 genes); Staphylococcus haemolyticus JCSC1435 (2 genes); Staphylococcus saprophyticus subsp. saprophyticus ATCC 15305 (1 genes); Staphylococcus carnosus subsp. carnosus TM300 (2 genes); Macrococcus caseolyticus JCSC5402 (1 genes); Staphylococcus capitis SK14 (1 genes)

Regulated gene orthologs, most conserved first:
- thrS (Threonyl-tRNA synthetase (EC 6.1.1.3)): 7 of 7 genomes (SA1506, SE1357, SH1242, SSP1082, Sca_1289, MCCL_1347, STACA0001_2343)
- thrZ (Threonyl-tRNA synthetase (EC 6.1.1.3)): 2 of 7 genomes (SH0134, Sca_0282)
